Complex: Tmsb4x-Lims1-Ilk complex
Organism: Mus musculus
Source: CORUM 5.0

Subunits:
- Ilk
- Lims1
- Tmsb4x